# D-glucose:oxygen 2-oxidoreductase
KEGG reaction R00302

Equation:
D-Glucose + Oxygen <=> 2-Dehydro-D-glucose + Hydrogen peroxide

Compounds:
- Oxygen (C00007, O2)
- Hydrogen peroxide (C00027, H2O2)
- D-Glucose (C00031, C6H12O6)
- 2-Dehydro-D-glucose (C02779, C6H10O6)

Substrate-product pairs:
- D-Glucose / 2-Dehydro-D-glucose (RC00182)
- Oxygen / Hydrogen peroxide (RC02755)

Enzymes:
- pyranose oxidase (EC 1.1.3.10)

Cross-references:
- RHEA: 10555
